Peroxisomal membrane protein 11C (PEX11G, UniProt Q96HA9)

Organism: Homo sapiens

Function:
Peroxisomal biogenesis factor 11C

Transport:
Dodecanoic acid: Peroxisome => Cytosol; transporter in Peroxisome